Organism: Homo sapiens

## Function
This is one of the several different receptors for 5- hydroxytryptamine (serotonin), a biogenic hormone that functions as a neurotransmitter, a hormone, and a mitogen. The activity of this receptor is mediated by G proteins that inhibit adenylate cyclase activity

Enzyme or complex: HTR1B homodimer complex (5-hydroxytryptamine receptor 1B, HTR1B, UniProt P28222)